Organism: Saccharomyces cerevisiae S288C
Source: YHTP2008, clusters from affinity purification and mass spectrometry

Subunits:
- BUR2
- SGV1

Related known complex: Sgv1p-Bur2p complex

Complex: High-throughput cluster 277